Dkk1 (MGI:MGI:1329040)
Organism: Mus musculus
Type: Gene Ontology causal activity model

Annotated activities:
- Dkk1 has low-density lipoprotein particle receptor binding [sequence orthology: PMID 16263759]
- Dkk1 acts causally upstream of or within embryonic limb morphogenesis [genetic interaction: PMID 15242796]
- Dkk1 acts causally upstream of or within negative regulation of canonical Wnt signaling pathway [genetic interaction, mutant phenotype: PMID 15143170, PMID 18257070, PMID 18403408]
- Dkk1 acts causally upstream of or within negative regulation of Wnt signaling pathway [direct assay: PMID 17699607, PMID 18462699, PMID 20160075]
- Dkk1 acts causally upstream of or within forebrain development (results in development of telencephalon) [genetic interaction: PMID 17127040]
- Dkk1 acts causally upstream of or within cell morphogenesis (part of endodermal cell differentiation (occurs in extraembryonic endoderm; results in acquisition of features of endodermal cell); occurs in extraembryonic endoderm; results in morphogenesis of endodermal cell) [mutant phenotype: PMID 18403408]
- Dkk1 acts causally upstream of or within hair follicle development (results in development of hair follicle) [direct assay: PMID 16682203]
- Dkk1 acts causally upstream of or within Wnt signaling pathway involved in somitogenesis (part of somitogenesis; occurs in head paraxial mesenchyme) [genetic interaction: PMID 18257070]
- Dkk1 acts causally upstream of or within endoderm formation [direct assay: PMID 18462699]
- Dkk1 acts causally upstream of or within endoderm development (results in development of extraembryonic endoderm) [mutant phenotype: PMID 18403408]
- Dkk1 acts causally upstream of or within negative regulation of transcription by RNA polymerase II (input Shh) [direct assay: PMID 17128274]
- Dkk1 acts causally upstream of or within negative regulation of BMP signaling pathway [direct assay: PMID 19850029]
- Dkk1 acts causally upstream of or within negative regulation of transcription by RNA polymerase II (input Bmp4) [direct assay: PMID 17128274]
- Dkk1 acts causally upstream of or within response to retinoic acid [direct assay: PMID 17064353]
- Dkk1 acts causally upstream of or within mesoderm formation [direct assay: PMID 18462699]
- Dkk1 acts causally upstream of or within regulation of Wnt signaling pathway [mutant phenotype: PMID 17127040]
- Dkk1 acts causally upstream of or within face morphogenesis [mutant phenotype: PMID 17699607]
- Dkk1 acts causally upstream of or within negative regulation of transcription by RNA polymerase II (input Ptch1) [direct assay: PMID 17128274]
- Dkk1 acts causally upstream of or within head morphogenesis [genetic interaction: PMID 18403408]
- Dkk1 has protein binding; input Lrp6 [physical interaction: PMID 16126904]
- Dkk1 has protein binding; input Kremen2 [physical interaction: PMID 16126904]
Other statements:
- Dkk1 (located in extracellular region) [sequence similarity: PMID 10495270]
- Dkk1 (located in plasma membrane) [sequence orthology: PMID 16263759]